Organism: Escherichia coli K-12 MG1655
Source: RegulonDB 14.5
Regulator type: small RNA
Targets: 9 genes (0 activated, 9 repressed, 0 both)
Sequences: binding site in capitals, flanks in lower case

Regulated transcription units and genes:
- nadE: nadE, NH3-dependent NAD+ synthetase
    repressor, site ttttctgtctGGAGGGGTTCAATgacattgcaa at -5.0 from the first gene; strong evidence (gene expression analysis; site mutation). PMID 18978044
- yqaE: yqaE, Pmp3 family protein YqaE
    repressor, site atagggagtaCATATGGGTTTCTGGAGAAtcgtcatcac at 6.0 from the first gene; strong evidence (gene expression analysis; site mutation). PMID 18978044
- luxS: luxS, S-ribosylhomocysteine lyase
    repressor, site aaaattaccgGAGGTGGCTAAATGccgttgttag at -4.5 from the first gene; strong evidence (inferred from expression pattern; site mutation). PMID 18978044
- yobF: yobF, DUF2527 domain-containing protein YobF
    repressor, site cagatttcggGTTAAACGAGGTACAGTTCTGTTTATGTGTGGCATTTTCAGTaaagaagtcc at -3.5 from the first gene; strong evidence (inferred from expression pattern; site mutation). PMID 23980183
- hdeD: hdeD, acid-resistance membrane protein
    repressor, site taattttataGGGTGGTTCtatgttatat at -6.0 from the first gene; strong evidence (inferred from expression pattern; site mutation; inferred from physical interaction). PMID 29294085
- yacL: yacL, PF06062 family protein YacL
    repressor; weak evidence (inferred from expression pattern). PMID 29294085
- rpoS: rpoS, RNA polymerase sigma factor RpoS
    repressor, site accagttcaaCACGCTTGCATTTTgaaattcgtt at -126.5 from the first gene; strong evidence (inferred from direct assay; inferred from expression pattern; site mutation). PMID 31552789
- ompX: ompX, outer membrane protein X
    repressor, site aatcacatttGAGGTGGTTAtgaaaaaaat at -4.5 from the first gene; weak evidence (inferred by a human based on computational evidence; inferred from mutant phenotype; inferred from expression pattern). PMID 18619465, 18978044, 36409892
- yliM-ompX: yliM, protein YliM; ompX, outer membrane protein X
    repressor, site aatcacatttGAGGTGGTTAtgaaaaaaat at 113.5 from the first gene; weak evidence (inferred by a human based on computational evidence; inferred from mutant phenotype). PMID 18619465, 18978044

Regulon: CyaR regulon
Encoded by: cyaR
Also called: CyaR; RyeE
